3MOP (cpd00508) in ModelSEED biochemistry

formula C6H9O3, charge -1, mass 129.0; SMILES CC[C@H](C)C(=O)C(=O)[O-]; InChIKey JVQYSWDUAOAHFM-BYPYZUCNSA-M

Synonyms: (3S)-3-methyl-2-oxopentanoate; (3S)-3-Methyl-2-oxopentanoate; (3S)-3-Methyl-2-oxopentanoic acid; (S)-2-oxo-3-methylpentanoate; (S)-3-methyl-2-oxopentanoate; (S)-3-methyl-2-oxovalerate; (S)-3-Methyl-2-oxopentanoate; (S)-3-Methyl-2-oxopentanoic acid

KEGG C00671; MetaCyc 2-KETO-3-METHYL-VALERATE; ChEBI 35146; BiGG 3mop

Formed in:
- H2O + NAD + L-Isoleucine <=> NADH + NH3 + H+ + 3MOP (rxn01573, EC 1.4.1.9)
- H2O + O2 + L-Isoleucine => NH3 + H2O2 + 3MOP (rxn01574, EC 1.4.3.2)
- 2-Oxoglutarate + L-Isoleucine <=> L-Glutamate + 3MOP (rxn01575, EC 2.6.1.42)
- 2,3-Dihydroxy-3-methylvalerate => H2O + 3MOP (rxn03437, EC 4.2.1.9)
- 3MOP [inside] <=> 3MOP [outside] (rxn09798)
- H2O + L-Isoleucine => NH3 + 2 H+ + 3MOP (rxn19922, EC 3.5.1.-)
- NADPH + H+ + 2-Aceto-2-hydroxybutanoate => H2O + NADP + 3MOP (rxn33937, EC 1.1.1.86, 4.2.1.9)
Consumed in:
- L-Valine + 3MOP <=> 3-Methyl-2-oxobutanoate + L-Isoleucine (rxn01577, EC 2.6.1.32)
- NAD + CoA + 3MOP <=> NADH + CO2 + 2-Methylbutyryl-CoA (rxn02269, EC 1.2.1.-, 1.2.1.25)
- H+ + 3MOP => CO2 + 2-Methylbutanal (rxn02748, EC 4.1.1.72)
- H+ + Lipoamide + 3MOP <=> CO2 + S-(2-Methylbutanoyl)-dihydrolipoamide (rxn02950)
- Lipoamide + 3MOP <=> CO2 + S-(2-Methylbutanoyl)-dihydrolipoamide-E (rxn06621, EC 1.2.4.4)
- TPP + H+ + 3MOP <=> CO2 + 2-Methyl-1-hydroxybutyl-TPP (rxn07434, EC 1.2.4.4)
- L-Tryptophan + 3MOP <=> Indolepyruvate + L-Isoleucine (rxn11203)
- L-Tyrosine + 3MOP <=> L-Isoleucine + p-hydroxyphenylpyruvate (rxn11207)
- L-Phenylalanine + 3MOP <=> Phenylpyruvate + L-Isoleucine (rxn11210)
- L-Methionine + 3MOP <=> L-Isoleucine + 4-methylthio 2-oxobutyrate (rxn11347)
- CoA + 3MOP + 2 Oxidizedferredoxin <=> CO2 + H+ + 2-Methylbutyryl-CoA + 2 Reducedferredoxin (rxn14109, EC 1.2.7.7)
- H+ + 3MOP + BCAA-dehydrogenase-lipoyl <=> CO2 + BCAA-dehydrogenase-2MB-DH-lipoyl (rxn20203, EC 1.2.4.4)
- 3MOP => CO2 + 2-Methylbutyrate (rxn24432)
- 3MOP + Valine <=> 3-Methyl-2-oxobutanoate + Isoleucine (rxn33938, EC 2.6.1.32)
- NAD + CoA + 3MOP <=> NADH + CO2 + (S)-2-Methylbutanoyl-CoA (rxn39381)
- H+ + 3MOP + Enzyme N6-(lipoyl)lysine <=> CO2 + S-(2-Methylbutanoyl)-dihydrolipoamide-E (rxn39453)
- CoA + 3MOP + 2 Oxidizedferredoxin <=> CO2 + H+ + 2 Reducedferredoxin + (S)-2-Methylbutanoyl-CoA (rxn39909)
- CoA + 3MOP + 2 Oxidized-ferredoxins <=> CO2 + H+ + 2-Methylbutyryl-CoA + 2 Reduced-ferredoxins (rxn41988)